# Monobromobisphenol A
KEGG compound C13623
Also called: 3-Monobromobisphenol A

## Properties
  Formula: C15H15BrO2
  Exact mass: 306.0255
  Mol weight: 307.18

## Reactions
  Dibromobisphenol A <=> Monobromobisphenol A + Hydrobromic acid (R06878, EC 1.97.1.-)
  Monobromobisphenol A <=> Bisphenol A + Hydrobromic acid (R06879, EC 1.97.1.-)

## Pathways
  Bisphenol degradation (map00363)
  Microbial metabolism in diverse environments (map01120)

## Cross-references
  CAS: 6073-11-6
  PubChem: 586241
  NIKKAJI: J1.508.770F
